Pathway figure: Network Pharmacology and Experimental Validation Reveal the Effects of Chidamide Combined With Aspirin on Acute Myeloid Leukemia-Myelodysplastic Syndrome Cells Through PI3K/AKT Pathway
Paper: Network Pharmacology and Experimental Validation Reveal the Effects of Chidamide Combined With Aspirin on Acute Myeloid Leukemia-Myelodysplastic Syndrome Cells Through PI3K/AKT Pathway. Simin Liang, et al. Front Cell Dev Biol. 2021;9:685954. PMC8458633, F8
Candidate Homo sapiens genes, from OCR of the figure and alias matching: MMP9, HRAS, CCNA2, SRC, CDK2, CASP3, CDK4, HSP90AA1
Candidate Mus musculus genes, from OCR of the figure and alias matching: Mmp9, Hras, Ccna2, Src, Cdk2, asa, cdm, Cdk4, Hsp90aa1

Caption: A schematic representation of the proposed pathway responsible for CDM combined with ASA in AML-MDS cells. (A) The predictive pathways of CDM and ASA in AML-MDS through network pharmacology. (B) CDM combined with ASA could inhibited the activation of PI3K/AKT signaling pathways, and then affected the expression of cell cycle and apoptosis-related proteins to induce cell cycle arrest and apoptosis in AML-MDS cells through experimental validation.
